MNXR157177: Exchange of TrpIleLys

Reaction: Tryptophanyl-Isoleucyl-Lysine (MNXM744938) [side 1] = Tryptophanyl-Isoleucyl-Lysine (MNXM744938) [side 2]
Mass and charge balanced. Transport between compartments.

The same reaction in each source database:
- BiGG EX_trpilelys_e (Exchange of TrpIleLys): Tryptophanyl-Isoleucyl-Lysine [model boundary] = Tryptophanyl-Isoleucyl-Lysine [extracellular]
